A mathematical model

Component x
  values: x = 1
  d(x)/dtime = lambda - (d * x + beta * x * v + gamma * x * v)
Component y0
  values: y0 = 0
  d(y0)/dtime = beta * x * v - (a0 * y0 + eta * y0 + pa * y0 * za + p_i * y0 * zi) + phi * L
Component y1
  values: y1 = 0
  d(y1)/dtime = eta * y0 - (a1 * y1 + pa * y1 * za + p_i * y1 * zi)
Component L
  values: L = 0
  d(L)/dtime = gamma * x * v - (phi * L + d * L)
Component v
  values: v = 1
  d(v)/dtime = k * y1 - u * v
Component m_8
  values: m_8 = 0
  d(m_8)/dtime = 2 * r * m_7 - r * m_8
Component m_7
  values: m_7 = 0
  d(m_7)/dtime = 2 * r * m_6 - r * m_7
Component m_6
  values: m_6 = 0
  d(m_6)/dtime = 2 * r * m_5 - r * m_6
Component m_5
  values: m_5 = 0
  d(m_5)/dtime = 2 * r * m_4 - r * m_5
Component m_4
  values: m_4 = 0
  d(m_4)/dtime = 2 * r * m_3 - r * m_4
Component m_3
  values: m_3 = 0
  d(m_3)/dtime = 2 * r * m_2 - r * m_3
Component m_2
  values: m_2 = 0
  d(m_2)/dtime = 2 * r * m_1 - r * m_2
Component m_1
  values: m_1 = 0
  d(m_1)/dtime = 2 * r * m_0 - r * m_1
Component m_0
  values: m_0 = 0
  d(m_0)/dtime = (-r) * m_0
Component za
  values: za = 1
  d(za)/dtime = alpha * m_8 + ca * (y0 + y1) * za - ba * za
Component zi
  values: zi = 0.1
  d(zi)/dtime = xi + ci * (y0 + y1) * zi - bi * zi
  log_zi = log10(zi)
Component R0
  R0 = lambda * eta / (d * a1 * (a0 + eta)) * (beta + gamma * phi / (phi + d))
Component model_parameters
  values: a0 = 0.1 first order rate constant, a1 = 0.2 first order rate constant, k = 1 first order rate constant, u = 1 first order rate constant, lambda = 10 first order rate constant, d = 0.1 first order rate constant, beta = 0.1 first order rate constant, gamma = 0.5 first order rate constant, alpha = 0.2 first order rate constant, phi = 0.1 first order rate constant, eta = 0.01 first order rate constant, pa = 1e-06 first order rate constant, ca = 15.5 first order rate constant, r = 1 first order rate constant, ba = 0.1 first order rate constant, p_i = 1 first order rate constant, ci = 12 first order rate constant, bi = 0.1 first order rate constant, xi = 0.01 first order rate constant

This is Dynamics of killer T cell inflation in viral infections (CellML model, repository ModelEngineering/ExplorerSB).

Publication: PMID 17251133

This CellML model represents the third model in the original paper (this builds on the first 'core' model which describes the basic dynamics of the cytotoxic T lymphocyte (CTL) infection, and the second model which includes a description of the CTL response to the virus infection, by incorporating a natural killer (NK) cell response to the viral infection). The model runs in OpenCell to recreate the results in the published paper. The units have been checked and they are consistent. The model also runs in COR but due to the long duration of the simulation is not ideal for use in COR.
ABSTRACT: Upon acute viral infection, a typical cytotoxic T lymphocyte (CTL) response is characterized by a phase of expansion and contraction after which it settles at a relatively stable memory level. Recently, experimental data from mice infected with murine cytomegalovirus (MCMV) showed different and unusual dynamics. After acute infection had resolved, some antigen specific CTL started to expand over time despite the fact that no replicative virus was detectable. This phenomenon has been termed as "CTL memory inflation". In order to examine the dynamics of this system further, we developed a mathematical model analysing the impact of innate and adaptive immune responses. According to this model, a potentially important contributor to CTL inflation is competition between the specific CTL response and an innate natural killer (NK) cell response. Inflation occurs most readily if the NK cell response is more efficient than the CTL at reducing virus load during acute infection, but thereafter maintains a chronic virus load which is sufficient to induce CTL proliferation. The model further suggests that weaker NK cell mediated protection can correlate with more pronounced CTL inflation dynamics over time. We present experimental data from mice infected with MCMV which are consistent with the theoretical predictions. This model provides valuable information and may help to explain the inflation of CMV specific CD8+T cells seen in humans as they age.
The original paper reference is cited below:
Dynamics of killer T cell inflation in viral infections, Dominik Wodarz, Sophie Sierro and Paul Klenerman, 2007, Journal of the Royal Society, Interface, volume 4, issue 14, 533-543. PubMed ID: 17251133